MNXR113387: methanethiol:coenzyme M methyltransferase

Reaction: hydrogen sulfide (MNXM1366460) + H(+) (MNXM1) + methyl-coenzyme M (MNXM671) = coenzyme M (MNXM399) + methanethiol (MNXM652)
Mass and charge balanced.
Compounds:
- hydrogen sulfide (MNXM1366460; chebi:29919), HS, charge -1, SMILES [H][S-]
- H(+) (MNXM1; mnx:PROTON), H, charge 1, SMILES [H+]
- methyl-coenzyme M (MNXM671; chebi:58286), C3H7O3S2, charge -1, SMILES CSCCS(=O)(=O)[O-]
- coenzyme M (MNXM399; chebi:58319), C2H5O3S2, charge -1, SMILES O=S(=O)([O-])CCS
- methanethiol (MNXM652; chebi:16007), CH4S, charge 0, SMILES [H]SC([H])([H])[H]
EC numbers: 2.1.1.251 (methylated-thiol--coenzyme M methyltransferase)

The same reaction in each source database:
- KEGG R09997 (methanethiol:coenzyme M methyltransferase): Methanethiol + Coenzyme M <=> 2-(Methylthio)ethanesulfonate + Hydrogen sulfide
- MetaCyc RXN-13229: methanethiol + coenzyme M = methyl-CoM + hydrosulfide + H+
- Rhea 32667: methanethiol + coenzyme M = methyl-coenzyme M + hydrogen sulfide + H(+)
- ModelSEED rxn16843 (methylated-thiol:coenzyme M methyltransferase; R09997; methanethiol:coenzyme M methyltransferase; methylated-thiol-coenzyme M methyltransferase): MTTL + CoM = H+ + H2S + Methyl CoM
